(1-deoxy-D-fructos-1-yl)amine (cpd46329) in ModelSEED biochemistry

formula C6H13NO5, charge 0, mass 180.18; SMILES NCC(=O)[C@@H](O)[C@H](O)[C@H](O)CO; InChIKey XBBIACPUMILHFE-HSUXUTPPSA-N

Synonyms: (3S,4R,5R)-1-amino-3,4,5,6-tetrahydroxyhexan-2-one; fructosamine

MetaCyc CPD-25246

Formed in:
- H2O + O2 + fructoselysine => H2O2 + H+ + Allysine + (1-deoxy-D-fructos-1-yl)amine (rxn58439)
- H2O + O2 + N-(1-deoxy-D-fructos-1-yl)-6-aminohexanoate => H2O2 + H+ + 6-Oxohexanoate + (1-deoxy-D-fructos-1-yl)amine (rxn58604)
- H2O + O2 + an N-(1-deoxy-D-fructos-1-yl)amine <=> H2O2 + H+ + Aldehydes + (1-deoxy-D-fructos-1-yl)amine (rxn58701)
- H2O + an oxidized N-(1-deoxy-D-fructos-1-yl)amine <=> H+ + Aldehydes + (1-deoxy-D-fructos-1-yl)amine (rxn60429)
Consumed in:
- 6-Oxohexanoate + (1-deoxy-D-fructos-1-yl)amine => H2O + (6E)-6-{[(3S,4R,5R)-3,4,5,6-tetrahydroxy-2-oxohexyl]imino}hexanoate (rxn57324)
- Allysine + (1-deoxy-D-fructos-1-yl)amine => H2O + (2S,6E)-2-amino-6-{[(3S,4R,5R)-3,4,5,6-tetrahydroxy-2-oxohexyl]imino}hexanoate (rxn59505)